Pathway figure: Metabolic consequences of ICL-deficient Mtb when metabolizing fatty acid carbon sources
Paper: Methylcitrate cycle defines the bactericidal essentiality of isocitrate lyase for survival of Mycobacterium tuberculosis on fatty acids. Hyungjin Eoh, et al. Proc Natl Acad Sci U S A. 2014 Apr 1;111(13):4976-4981. PMC3977286, F6
Text mining of the figure suggests these Homo sapiens genes: CACNA1E, CLEC4D

Caption: Metabolic consequences of ICL-deficient Mtb when metabolizing fatty acid carbon sources. Metabolic state of central carbon metabolism in wild-type Mtb is shown in Left. Genetic or chemical inactivation of ICLs in Mtb leads to metabolic perturbation when cultured in media containing fatty acids (Right). As shown in Right, inactivation of ICLs converts the methylcitrate cycle (red line) into a dead-end pathway. Fatty acid-mediated metabolic perturbation in ICL-deficient Mtb is primarily due to (i) constitutive depletion of the TCA cycle and gluconeogenic pathway intermediates; (ii) secondary accumulation of 2-MC, allosterically inhibiting the gluconeogenic enzyme, fructose 1,6-bisphosphatase (FBPase); and (iii) tertiary accumulation of propionyl-CoA and/or methylmalonyl-CoA, following broad secondary impact on metabolic homeostasis including NAD/NADH, membrane potential (Δψ), and intrabacterial pH, which are essential factors for cell viability. TCA cycle (green line); glyoxylate shunt (blue line); methylcitrate cycle (red line); VB12-dependent methylmalonyl-CoA pathway (purple line); gluconeogenic pathway (black line). Mtb ICLs encode a bifunctional enzyme: isocitrate lyase activity (blue colored dotted line) and methylisocitrate lyase activity (red colored dotted line).
